Candidate Homo sapiens genes, from OCR of the figure and alias matching: IL19, TLR3, ATF2, NAPA

Caption: The oval of iNOS-inducing signaling pathways. Several signal transduction pathways culminate by activating transcription factors, which upon activation, translocate to the nucleus and bind with co-activators like p300 and members of basic transcription machinery to form the transcription initiation complex (TIC). This TIC facilitates the bending of iNOS promoter. Segment A: Signal transduction of dsRNA is mediated by TLR-3 which subsequently recruits NF-κB and C/EBPβ via PKR and p38-MAPK. Segment B: Cross talk of iNOS signaling and cholesterol pathway. Geranyl-pyrophosphate and farnesyl-pyrophosphate, generated from mother carbon skeleton of isopendenyl pyrophosphate, modify membrane bound Rac and Ras, respectively, leading to their activation. Subsequently, MAP kinase pathways are employed to activate specific transcription factors. Segment C: The JAK-STAT pathway. Ligand-mediated engagement of receptor tyrosine kinases lead to their auto-activation and permits recruitment and phosphorylation of JAK. Thereafter, receptor bound JAK mediates phosphorylation, dimerization, and activation of STAT which bind to GAS elements in iNOS promoter. Segment D: MAP-kinase pathways. Activation of various receptors induces a downstream signal, which is mediated by one or more out of the three MAP-K cascades. Several transcription factors act downstream of specific MAPK. This figure indicates the central role of p38 MKP in iNOS induction.
Paper: Signals for the induction of nitric oxide synthase in astrocytes. Ramendra N. Saha, et al. Neurochem Int. ;49(2):154-163. PMC1963413, F1
Pathway figure: Oval of iNOS-inducing signaling pathways
